A KEGG ortholog group

[Functional classification]
  KEGG Orthology (KO) > Brite Hierarchies > Protein families: genetic information processing > Mitochondrial biogenesis
  Mitochondrial biogenesis > Mitochondrial quality control factors > Mitochondrial respiratory chain complex assembly factors > Complex-III assembly factors
  Mitochondrial biogenesis > Mitochondrial quality control factors > Mitochondrial respiratory chain complex assembly factors > Complex-IV assembly factors

This ortholog is ubiquinol-cytochrome c reductase complex assembly factor 5.
KEGG ortholog K27340
Symbol: UQCC5, SMIM4

[Genes in model organisms]
  Homo sapiens (human): UQCC5
  Mus musculus (house mouse): Uqcc5
  Drosophila melanogaster (fruit fly): sloth1
  Rattus norvegicus (rat): Uqcc5
  Danio rerio (zebrafish): uqcc5

[Cross-references]
  GO: 0097177

[References]
  Dennerlein S et al. Defining the interactome of the human mitochondrial ribosome identifies SMIM4 and TMEM223 as respiratory chain assembly factors. Elife 10:68213 (2021) PMID:34969438
